Pathway figure: Potential mechanisms and regulation of insulin-stimulated reactive oxygen species in insulin target cells
Paper: Role of Insulin-Induced Reactive Oxygen Species in the Insulin Signaling Pathway. BARRY J. GOLDSTEIN, et al. Antioxid Redox Signal. ;7(7-8):1021-1031. PMC1434604, F4

Caption: Potential mechanisms and regulation of insulin-stimulated reactive oxygen species in insulin target cells. The generation of cellular reactive oxygen species [superoxide (), H2O2] to insulin is coupled to a plasma membrane NADPH oxidase mechanism that we have found to involve the recently described catalytic subunit homologue, Nox4 (). Superoxide generated by the NADPH oxidase system is potentially converted to H2O2 species can play a role in modifying the catalytic activity of thiol-dependent regulatory enzymes in the cell, which can then alter by superoxide dismutase (SOD). Both of these reactive oxygen both proximal and distal insulin action (). The generation of reactive oxygen species by insulin may be enhanced by high glucose conditions, which increase mitochondrial superoxide production () and may also activate the NADPH oxidase system. Gαi2 may also modulate the activity of the insulin-sensitive NADPH oxidase pathway (, ). See text for further discussion. IR, insulin receptor.
